Type: synthetic organic, approved drug

Targets:
- OX1 receptor [HCRTR1] (antagonist; pKi 8.7-9.3; human; PMID 20565075, 24376396, 23692283, 31860301)
- OX1 receptor [Hcrtr1] (antagonist; pKB 9.3; rat; PMID 24376396)
- OX1 receptor [HCRTR1] (antagonist; pKi 9.2; human; PMID 28663311)
- OX1 receptor [Hcrtr1] (antagonist; pKB 9.1; rat; PMID 28663311)
- OX1 receptor [HCRTR1] (antagonist; pKB 8.7; human; PMID 24376396)
- OX1 receptor [Hcrtr1] (antagonist; pKB 9.0; mouse; PMID 24376396)
- OX2 receptor [Hcrtr2] (antagonist; pKB 9.2; rat; PMID 28663311)
- OX2 receptor [HCRTR2] (antagonist; pKi 9.4; human; PMID 28663311)
- OX2 receptor [Hcrtr2] (antagonist; pKi 9.0; rat; PMID 28663311)
- OX2 receptor [HCRTR2] (antagonist; pKB 9.5; human; PMID 28663311)
- OX2 receptor [HCRTR2] (antagonist; pKi 8.9-9.5; human; PMID 20565075, 24376396, 23692283, 31860301)
- OX2 receptor [Hcrtr2] (antagonist; pKB 8.3; mouse; PMID 28663311)

Ligand: suvorexant